CYBB (Homo sapiens): relations recorded in Comparative Toxicogenomics Database
Gene-to-gene relations here were derived automatically, often by joining two papers through a shared chemical. They need not mean that one gene acts on the other.

CYBB catalyses a step that precedes the step catalysed by SOD2 [PMID 15964507, 16619034, 17895890, 18930813, 19265433, 21355852 and 1 more].
CYBB changes the state of CCL2 [PMID 19158351]; SERPINE1 [PMID 11681624]; TGFB1 [PMID 19268487].
CYBB controls consumption of menadione.
CYBB controls expression of PTGS2 [PMID 24967690].
CYBB controls production of superoxide [PMID 166094, 1660188, 1763037, 8089108, 9804763, 10029572 and 30 more].
CYBB has its expression controlled by AGT; AHR [PMID 31251971]; APP; CAV1 [PMID 24835767]; FOXP1 [PMID 31494106]; S100B; SFPQ [PMID 32066060].
CYBB is affected by (+)-catechin [PMID 35883890]; 1,1,1-Trichloro-2-(o-chlorophenyl)-2-(p-chlorophenyl)ethane [PMID 35122929]; 17beta-estradiol [PMID 16097371]; 2,2',4,4',5,5'-hexachlorobiphenyl [PMID 20299304]; 2,3',4,4',5-Pentachlorobiphenyl [PMID 20299304, 31251971]; 3,3',4,4',5-pentachlorobiphenyl [PMID 20299304]; Arsenic Trioxide [PMID 15894607, 20458559, 28454374]; GW 501516 [PMID 22886847]; Glucose [PMID 19878672, 26054749, 31494106, 31838053, 34464088]; N-methyl-4-phenylpyridinium [PMID 23272707, 28851138, 30513525]; Resveratrol [PMID 23557933]; acetaldehyde [PMID 18845238]; aflatoxin B1 [PMID 27153756, 34396909]; all-trans-retinoic acid [PMID 15498508, 15894607, 33167477]; anagliptin [PMID 31586451]; apocynin [PMID 19878672, 30797899]; aripiprazole [PMID 31476115]; aristolochic acid A [PMID 33212167]; benzo[a]pyrene [PMID 27901495]; berberine [PMID 36070022]; cadmium dichloride [PMID 21195169]; chromium(6+) [PMID 21742780]; cisplatin [PMID 23603837, 25184746, 27594783]; cyfluthrin [PMID 31330490]; dexamethasone [PMID 9794432].
CYBB is affected by dibenziodolium [PMID 17327432, 30797899, 34396909]; diminazene diaceturate [PMID 29977014]; dioxygen [PMID 24492474, 35883890]; eckol [PMID 21514314]; ethanol [PMID 18845238, 21704112, 23978445, 26079697, 27984176, 28935932]; geraniol [PMID 27107694]; hexadecanoic acid [PMID 27107694]; hydrogen peroxide [PMID 19401454, 23270704, 31586451]; lead diacetate [PMID 15569323]; lipopolysaccharide [PMID 15795323, 17448908, 17855475, 24835767, 27339419, 27568862]; liraglutide [PMID 35985417]; maneb [PMID 30797899]; melatonin [PMID 31330490]; methylglyoxal [PMID 35985417]; nickel atom [PMID 24768652, 25583101]; oxidopamine [PMID 17855475]; ozone [PMID 31476115, 35430440]; palytoxin [PMID 23142474]; paraquat [PMID 30797899, 34097952]; patulin [PMID 33577942]; phorbol 13-acetate 12-myristate [PMID 9794432]; polyphenol [PMID 19450372]; quercetin [PMID 35122929]; simvastatin [PMID 30513525]; sirtinol [PMID 28851138].
CYBB is affected by sodium arsenite [PMID 26079204, 27908234, 29361514, 32066060, 33145626]; succimer [PMID 26378955]; sulforaphane [PMID 26833863]; tamibarotene [PMID 15498508]; telmisartan [PMID 34464088]; thiacloprid [PMID 32201337]; torcetrapib [PMID 25617244]; triclosan [PMID 30510588]; valsartan [PMID 15643130]; vanadyl sulfate [PMID 16330358].
CYBB is in a complex with NCF1 [PMID 14681455, 16326715, 24598074, 27048830]; NCF2 [PMID 14681455, 16326715, 24598074, 27048830]; RAC2 [PMID 14681455, 16326715, 24598074, 27048830].